3-phosphoshikimate 1-carboxyvinyltransferase (gene AROA, UniProt Q1JGC1, HMDBP12960); also called 5-enolpyruvylshikimate-3-phosphate synthase, EPSP synthase, EPSPS

Organism: Streptococcus pyogenes MGAS10270
EC: 2.5.1.19
Specific function: Catalyzes the transfer of the enolpyruvyl moiety of phosphoenolpyruvate (PEP) to the 5-hydroxyl of shikimate-3-phosphate (S3P) to produce enolpyruvyl shikimate-3-phosphate and inorganic phosphate.
Domains: EPSP_synthase (PF00275)

Associated metabolites:
D-Erythrose; Shikimate-3-phosphate

Pathways:
Biosynthesis of amino acids (map01230); Biosynthesis of secondary metabolites (map01110); chorismate biosynthesis; Phenylalanine, tyrosine and tryptophan biosynthesis (map00400)

Gene Ontology:
Biological process: cellular amino acid biosynthetic process; aromatic amino acid family biosynthetic process; chorismate biosynthetic process
Cellular component: cytoplasm
Molecular function: 3-phosphoshikimate 1-carboxyvinyltransferase activity

References:
PMID 16636287